Organism: Homo sapiens
Category: Drug Action

Compounds and other labels in the diagram:
Cloxacillin

Pathway: Cloxacillin Drug Metabolism Action Pathway (PW145235)